voacangine
Homo sapiens, Comparative Toxicogenomics Database, MeSH C012098

Interactions in context:
- 2-(4-morpholinyl)-8-phenyl-4H-1-benzopyran-4-one inhibits the reaction [voacangine inhibits the reaction [Oxygen deficiency results in increased activity of CASP3 protein]] (PMID 38666302)
- voacangine inhibits the reaction [Oxygen deficiency results in increased activity of CASP3 protein] (PMID 38666302)
- voacangine inhibits the reaction [Oxygen deficiency results in increased phosphorylation of FOXO1 protein] (PMID 38666302)
- 2-(4-morpholinyl)-8-phenyl-4H-1-benzopyran-4-one inhibits the reaction [voacangine inhibits the reaction [Oxygen deficiency results in decreased expression of GPX4 protein]] (PMID 38666302)
- voacangine inhibits the reaction [Oxygen deficiency results in decreased expression of GPX4 protein] (PMID 38666302)
- 2-(4-morpholinyl)-8-phenyl-4H-1-benzopyran-4-one inhibits the reaction [voacangine inhibits the reaction [Oxygen deficiency results in decreased expression of SOD1 protein]] (PMID 38666302)
- voacangine inhibits the reaction [Oxygen deficiency results in decreased expression of SOD1 protein] (PMID 38666302)

Effects on cell and tissue processes:
- 2-(4-morpholinyl)-8-phenyl-4H-1-benzopyran-4-one inhibits the reaction [voacangine inhibits the reaction [Oxygen deficiency results in decreased iron ion homeostasis]], in Brain, Hippocampus, Neurons, Cell Line (PMID 38666302)
- voacangine inhibits the reaction [Oxygen deficiency results in decreased iron ion homeostasis], in Brain, Hippocampus, Neurons, Cell Line (PMID 38666302)
- voacangine inhibits the reaction [Oxygen deficiency results in increased negative regulation of glutathione biosynthetic process], in Brain, Hippocampus, Neurons, Cell Line (PMID 38666302)
- voacangine inhibits the reaction [Oxygen deficiency results in increased negative regulation of phosphatidylinositol 3-kinase signaling], in Brain, Hippocampus, Neurons, Cell Line (PMID 38666302)
- voacangine inhibits the reaction [Oxygen deficiency results in increased negative regulation of protein kinase B signaling], in Brain, Hippocampus, Neurons, Cell Line (PMID 38666302)
- voacangine inhibits the reaction [Oxygen deficiency results in increased positive regulation of ferroptosis], in Brain, Hippocampus, Neurons, Cell Line (PMID 38666302)
- 2-(4-morpholinyl)-8-phenyl-4H-1-benzopyran-4-one inhibits the reaction [voacangine inhibits the reaction [Oxygen deficiency results in increased positive regulation of lipid catabolic process]], in Brain, Hippocampus, Neurons, Cell Line (PMID 38666302)
- voacangine inhibits the reaction [Oxygen deficiency results in increased positive regulation of lipid catabolic process], in Brain, Hippocampus, Neurons, Cell Line (PMID 38666302)
- 2-(4-morpholinyl)-8-phenyl-4H-1-benzopyran-4-one inhibits the reaction [voacangine inhibits the reaction [Oxygen deficiency results in increased positive regulation of reactive oxygen species biosynthetic process]], in Brain, Hippocampus, Neurons, Cell Line (PMID 38666302)
- voacangine inhibits the reaction [Oxygen deficiency results in increased positive regulation of reactive oxygen species biosynthetic process], in Brain, Hippocampus, Neurons, Cell Line (PMID 38666302)
